Pathway: IMP biosynthesis via de novo pathway
Organism: Escherichia coli O9:H4 (strain HS)

Class: Purine metabolism

Sub-pathway: 5-amino-1-(5-phospho-D-ribosyl)imidazole from N(2)-formyl-N(1)-(5-phospho-D-ribosyl)glycinamide
Step 2 of 2: Phosphoribosylformylglycinamidine cyclo-ligase, gene purM (EcHS_A2634), UniProt A8A2Z1, EC 6.3.3.1
  2-formamido-N(1)-(5-O-phospho-beta-D-ribosyl)acetamidine + ATP = 5-amino-1-(5-phospho-beta-D-ribosyl)imidazole + ADP + phosphate + H(+) [RHEA:23032]
  Location: Cytoplasm
  Evidence for the pathway: by sequence model

Sub-pathway: 5-amino-1-(5-phospho-D-ribosyl)imidazole-4-carboxamide from 5-amino-1-(5-phospho-D-ribosyl)imidazole-4-carboxylate
Step 1 of 2: Phosphoribosylaminoimidazole-succinocarboxamide synthase, gene purC (EcHS_A2607), UniProt A8A2W8, EC 6.3.2.6
  5-amino-1-(5-phospho-D-ribosyl)imidazole-4-carboxylate + L-aspartate + ATP = (2S)-2-[5-amino-1-(5-phospho-beta-D-ribosyl)imidazole-4-carboxamido]succinate + ADP + phosphate + 2 H(+) [RHEA:22628]
  Evidence for the pathway: by sequence model

Sub-pathway: 5-formamido-1-(5-phospho-D-ribosyl)imidazole-4-carboxamide from 5-amino-1-(5-phospho-D-ribosyl)imidazole-4-carboxamide (10-formyl THF route)
Step 1 of 1: Bifunctional purine biosynthesis protein PurH, gene purH (EcHS_A4240), UniProt A8A7A6, EC 2.1.2.3, 3.5.4.10
  (6R)-10-formyltetrahydrofolate + 5-amino-1-(5-phospho-beta-D-ribosyl)imidazole-4-carboxamide = 5-formamido-1-(5-phospho-D-ribosyl)imidazole-4-carboxamide + (6S)-5,6,7,8-tetrahydrofolate [RHEA:22192]
  IMP + H2O = 5-formamido-1-(5-phospho-D-ribosyl)imidazole-4-carboxamide [RHEA:18445]
  Evidence for the pathway: by sequence model

Sub-pathway: IMP from 5-formamido-1-(5-phospho-D-ribosyl)imidazole-4-carboxamide
Step 1 of 1: Bifunctional purine biosynthesis protein PurH, gene purH (EcHS_A4240), UniProt A8A7A6, EC 2.1.2.3, 3.5.4.10
  (6R)-10-formyltetrahydrofolate + 5-amino-1-(5-phospho-beta-D-ribosyl)imidazole-4-carboxamide = 5-formamido-1-(5-phospho-D-ribosyl)imidazole-4-carboxamide + (6S)-5,6,7,8-tetrahydrofolate [RHEA:22192]
  IMP + H2O = 5-formamido-1-(5-phospho-D-ribosyl)imidazole-4-carboxamide [RHEA:18445]
  Evidence for the pathway: by sequence model
